Curated chemical-gene interactions, Comparative Toxicogenomics Database
Organism: Cydia pomonella

Interactions in context:
- ACE1 gene mutant form results in decreased susceptibility to the compound (PMID 16876707)

Compound: Carbaryl (MeSH D012721)
